Compound: 3',4',5'-O-Trimethyltricetin
KEGG compound C19807
Also called: 5,7-Dihydroxy-3',4',5'-trimethoxyflavone

Properties
* Formula: C18H16O7
* Exact mass: 344.0896
* Mol weight: 344.31

Reactions
* S-Adenosyl-L-methionine + Tricin <=> S-Adenosyl-L-homocysteine + 3',4',5'-O-Trimethyltricetin (R09678, EC 2.1.1.169)
* 3 S-Adenosyl-L-methionine + Tricetin <=> 3 S-Adenosyl-L-homocysteine + 3',4',5'-O-Trimethyltricetin (R09679, EC 2.1.1.169)

Classification
* Lipids > PK  Polyketides > PK12 Flavonoids > PK1211 Flavones and Flavonols

Cross-references
* CAS: 18103-42-9
* PubChem: 135626274
* ChEBI: 543745
* LIPIDMAPS: LMPK12110880
* KNApSAcK: C00003916
